# Cdnf
Organism: Mus musculus
Protein name: Cerebral dopamine neurotrophic factor

Receptors in cell-cell communication lists:
Hspa5 (Endoplasmic reticulum chaperone BiP): listed by OmniPath ligrecextra